RAD17-RFC
Signalling relations curated in SPIKE. Organism: Homo sapiens.
Loading of the human 9-1-1 checkpoint complex onto DNA by the checkpoint clamp loader hRad17-replication factor C complex in vitro PNAS February 18, 2003 vol. 100 no. 4 1633?1638

- Complex with members: RAD17, RFC
- Downstream: RAD17-RFC activates (+) 911-complex by physical interaction, acting on RAD9A [Bermudez 2003, PMID 12578958]